# SIRT6 (sirtuin 6)

Organism: Homo sapiens
Source: CollecTRI
Content: signed transcription factor to target gene interactions collected from curated and text-mined resources

Repressed targets (2):
- ISG15 (ISG15 ubiquitin like modifier): GOA; PMID 21847107
- TP53 (tumor protein p53): GOA; PMID 29474172
